AVPR1A: pathway-derived functional interactions
Reactome functional interaction network. Organism: Homo sapiens.

AVPR1A is acted on by [catalysis, shared input] CYSLTR1, CYSLTR2.
AVPR1A is functionally linked, without direction, to [same complex, shared input] AVP, GNA11, GNA14, GNA15, GNAQ, GNB1, GNG2.